Organism: Serratia proteamaculans (strain 568)

Member: Bifunctional protein FolD, gene folD (Spro_1168), UniProt A8GAY2, EC 1.5.1.5, 3.5.4.9
  (6R)-5,10-methylene-5,6,7,8-tetrahydrofolate + NADP(+) = (6R)-5,10-methenyltetrahydrofolate + NADPH [RHEA:22812]
  (6R)-5,10-methenyltetrahydrofolate + H2O = (6R)-10-formyltetrahydrofolate + H(+) [RHEA:23700]
  Function: Catalyzes the oxidation of 5,10-methylenetetrahydrofolate to 5,10-methenyltetrahydrofolate and then the hydrolysis of 5,10-methenyltetrahydrofolate to 10-formyltetrahydrofolate.
  Evidence for the pathway: by sequence model
Member: Serine hydroxymethyltransferase, gene glyA (Spro_3638), UniProt A8GHZ4, EC 2.1.2.1
  (6R)-5,10-methylene-5,6,7,8-tetrahydrofolate + glycine + H2O = (6S)-5,6,7,8-tetrahydrofolate + L-serine [RHEA:15481]
  Cofactors: pyridoxal 5'-phosphate
  Location: Cytoplasm
  Function: Catalyzes the reversible interconversion of serine and glycine with tetrahydrofolate (THF) serving as the one-carbon carrier. This reaction serves as the major source of one-carbon groups required for the biosynthesis of purines, thymidylate, methionine, and other important biomolecules. Also exhibits THF-independent aldolase activity toward beta-hydroxyamino acids, producing glycine and aldehydes, via a retro-aldol mechanism.
  Evidence for the pathway: by sequence model

Pathway: tetrahydrofolate interconversion (one-carbon metabolism) in Serratia proteamaculans (strain 568).
